A human signalling or metabolic network element (an asterisk marks a variant)

## Definition
(V,C) -| IRF3

## Steps
1. (V,C) inhibits IRF3.

## Perturbants
K22281 (V)  V; measles non-structural protein V
K22280 (C)  C; measles protein C

## Genes
IRF3; interferon regulatory factor 3 (GeneID 3661)

The network described above: MV V/C to RIG-I-IRF7/3 signaling pathway
KEGG network element N00687, Homo sapiens
Type: Pathogen

## Network maps
RLR signaling (nt06519)
Measles virus (MV) (nt06169)

## Pathways
Measles (hsa05162)

## Diseases
Measles (H00394)

## References
Jiang Y et al. Host-Pathogen Interactions in Measles Virus Replication and Anti-Viral Immunity. Viruses 8:308 (2016) doi:10.3390/v8110308
Delpeut S et al. Host factors and measles virus replication. Curr Opin Virol 2:773-83 (2012) doi:10.1016/j.coviro.2012.10.008
Sparrer KM et al. Measles virus C protein interferes with Beta interferon transcription in the nucleus. J Virol 86:796-805 (2012) doi:10.1128/JVI.05899-11
Irie T et al. Inhibition of interferon regulatory factor 3 activation by paramyxovirus V protein. J Virol 86:7136-45 (2012) doi:10.1128/JVI.06705-11
